A glycan

Properties:
* Mass: 2384.1 (Asn)
* Composition: (Gal)2 (GlcNAc)4 (LFuc)1 (Man)3 (Neu5Gc)2 (Asn)1

This glycan is (Gal)2 (GlcNAc)4 (LFuc)1 (Man)3 (Neu5Gc)2 (Asn)1.
KEGG glycan G10840

Cross-references:
* CCSD
* GlyTouCan: G63166WT
* JCGGDB: JCGG-STR011518
